A KEGG ortholog group

## Reactions catalysed
- L-threo-7,8-Dihydrobiopterin + NADP+ <=> Sepiapterin + NADPH + H+ (R09989)
- L-threo-Tetrahydrobiopterin + 2 NADP+ <=> 6-Pyruvoyltetrahydropterin + 2 NADPH + 2 H+ (R09990)

## Pathways
- Folate biosynthesis (map00790)
- Metabolic pathways (map01100)
- Biosynthesis of cofactors (map01240)

## Modules
- L-threo-Tetrahydrobiopterin biosynthesis, GTP => L-threo-BH4 (M00843)

## Functional classification
- Enzymes > 1. Oxidoreductases > 1.1  Acting on the CH-OH group of donors > 1.1.1  With NAD+ or NADP+ as acceptor > 1.1.1.325  sepiapterin reductase (L-threo-7,8-dihydrobiopterin-forming)

The ortholog described above: sepiapterin reductase
KEGG ortholog K17745
Symbol: spr1
EC: 1.1.1.325

## References
- Cho SH et al. Sepiapterin reductase producing L-threo-dihydrobiopterin from Chlorobium tepidum. Biochem J 340 ( Pt 2):497-503 (1999) doi:10.1042/bj3400497
